EC 3.2.1.147: thioglucosidase (BRENDA) (part 7 of 9)
Reaction: A thioglucoside + H2O = a sugar + a thiol

Variants:
- construction of isoform TGG1 and TGG2 single and double mutants. Glucosinolate breakdown in leaves of single mutant plants is comparable to wild-type, whereas the double mutant exhibits no catalytic activity in vitro and dmage-induce breakdown of endogenous glucosinolates is apparently absent for aliphatic and greatly slowed down for indole glucosinolates. Mature leaves of mutants have increased glucosinolate levels, but developmental decreases in glucosinolate content during senescence and germination are unaffected. Insect herbivores vary in their respones to mutants. Weight gain of Trichoplusia ni and Manduca sexta is significantly increased upon feeding with mutant leaves, while reproduction of Myzus persicae and Brevicoryne brassica is unaffected; Arabidopsis thaliana [Barth 2006]
- construction of isozyme mutants, tgg1-3, tgg2-1, and tgg1-3/tgg2-1. Abscisic acid, methyl jasmonate, and H2O2 induce stomatal closure in wild type, tgg1-3 and tgg2-1, but fail to induce stomatal closure in tgg1-3 tgg2-1. All mutants and wild-type show Ca2+-induced stomatal closure and abscisic acid-induced reactive oxygen species production; Arabidopsis thaliana [Islam 2009]
- generation of tgg1 tgg2 double mutants which show morphological changes compared to wild-type plants visible as changes in pavement cells, stomatal cells and the ultrastructure of the cuticle. Extensive metabolite analyses of leaves from tgg mutants and wild-type Arabidopsis plants show altered levels of cuticular fatty acids, fatty acid phytyl esters, glucosinolates, and indole compounds in tgg single and double mutants as compared to wild-type plants. No macroscopic growth/morphological differences are observed between the wild-type and tgg single and double mutants during during the four weeks of plant cultivation. In the tgg2 single mutant, the pavement cells appear bigger compared to wild-type, flattened and show an irregular jigsaw puzzle shape. Stomata in the tgg2 single mutant are also relatively bigger than the wild-type, and the stomatal aperture is mostly fully open. The pavement cells in the tgg1 tgg2 double mutant appear deformed, overlapping each other, collapse in some places, and hence show an irregular jigsaw puzzle shape. Additionally, in the tgg1 tgg2 double mutant, smaller, tightly closed and sunken stomata are observed. Wild-type, tgg1, tgg2 single mutants, and tgg1 tgg2 double mutant differ significantly for guard cell length. However, for guard cell width, only wild-type and tgg1 single mutant show significant differences. In the wild-type, hardly any wax crystals are observed, while a relatively higher amount of wax crystals is observed on the leaf surfaces of the tgg mutants, in particular for the tgg2 single mutant, and the tgg1 tgg2 double mutant. In both tgg single and double mutants the cuticle appear as disrupted with reduced electron density and appear to be discontinuous. The tgg mutations alter levels of glucosinolates. Among the nine glucosinolates detected, eight show reduced levels in the tgg1 tgg2 double mutant. Glucoerucin is the only glucosinolate that shows higher levels in tgg1 tgg2 double mutant compared to the tgg1 and tgg2 single mutants, while tgg1 and tgg2 single mutants show moderate to high levels for glucosinolates glucoiberin, glucoraphanin, glucoalyssin, glucoibarin, glucohirsutin, hexyl glucosinolate, and glucobrassicin as compared to the wild-type; Arabidopsis thaliana [Ahuja 2016]
- generation of tgg1, single and tgg1 tgg2 double mutants which show morphological changes compared to wild-type plants visible as changes in pavement cells, stomatal cells and the ultrastructure of the cuticle. Extensive metabolite analyses of leaves from tgg mutants and wild-type Arabidopsis plants show altered levels of cuticular fatty acids, fatty acid phytyl esters, glucosinolates, and indole compounds in tgg single and double mutants as compared to wild-type plants. No macroscopic growth/morphological differences are observed between the wild-type and tgg single and double mutants during during the four weeks of plant cultivation. In the tgg1 single mutant, the pavement cells are bigger in size, but still showing a regular jigsaw puzzle shape as in the wild-type. The stomata in the tgg1 single mutant also appear bigger. The pavement cells in the tgg1 tgg2 double mutant appear deformed, overlapping each other, collapse in some places, and hence show an irregular jigsaw puzzle shape. Additionally, in the tgg1 tgg2 double mutant, smaller, tightly closed and sunken stomata are observed. Wild-type, tgg1, tgg2 single mutants, and tgg1 tgg2 double mutant differ significantly for guard cell length. However, for guard cell width, only wild-type and tgg1 single mutant show significant differences. In the wild-type, hardly any wax crystals are observed, while a relatively higher amount of wax crystals is observed on the leaf surfaces of the tgg mutants, in particular for the tgg2 single mutant, and the tgg1 tgg2 double mutant. In both tgg single and double mutants the cuticle appear as disrupted with reduced electron density and appear to be discontinuous. The tgg mutations alter levels of glucosinolates. Among the nine glucosinolates detected, eight show reduced levels in the tgg1 tgg2 double mutant. Glucoerucin is the only glucosinolate that shows higher levels in tgg1 tgg2 double mutant compared to the tgg1 and tgg2 single mutants, while tgg1 and tgg2 single mutants show moderate to high levels for glucosinolates glucoiberin, glucoraphanin, glucoalyssin, glucoibarin, glucohirsutin, hexyl glucosinolate, and glucobrassicin as compared to the wild-type; Arabidopsis thaliana [Ahuja 2016]
- genetic modification of Brassica napus plants to remove myrosinase-storing idioblasts to eliminate release of cell toxic reaction products and metabolites. Construction of transgenic plants ectopically expressing barnase, a ribonuclease, using a seed myrosin cell-specific Myr1.Bn1 promoter, which is lethal for the embryo. Co-expressing barnase under the control of the Myr1.Bn1 promoter with the barnase inhibitor, barstar, under the control of the cauliflower mosaic virus 35S promoter enables a selective and controlled death of myrosin cells without affecting plant viability. Transgenic plants with myrosin defence cells show negligible production of glucosinolate hydrolysis products and altered epithiospecifier protein profile and glucosinolate levels, overview. Glucosinolate profiles of wild-type and mutant plants, overview; Brassica napus [Borgen 2010]
- mutant pen2-2, the mutant of atypical myrosinase PEN2 with highly reduced enzyme activity, shows fewer lesions compared with myrosinase double mutant tgg1 tgg2 and exhibits a symptoms similar to the wild-type in response to mycotoxin fumonisin B1 (FB1), indicating that deficiency of TGG instead of PEN2 renders plants significantly more sensitive to FB1; Arabidopsis thaliana [Zhao 2015]
- the costructed tgg1 tgg2 double mutant, which has greatly reduced TGG activity, shows more severe lesion formation and cell death symptoms than Col-0. Mutant pen2-2, the mutant of atypical myrosinase PEN2 with highly reduced enzyme activity, shows fewer lesions compared with myrosinase double mutant tgg1 tgg2 and exhibits a symptoms similar to the wild-type in response to mycotoxin fumonisin B1 (FB1), indicating that deficiency of TGG instead of PEN2 renders plants significantly more sensitive to FB1; Arabidopsis thaliana [Zhao 2015]
- D174A (generated mutant, shows no activity toward pNP-S-GlcNAc); Homo sapiens [Cetinbas 2006]
- D175A (generated mutant, D175A mutant shows significant activity toward pNP-S-GlcNAc); Homo sapiens [Cetinbas 2006]
- E418A (site-directed mutagenesis, inactive catalytic site mutant); Arabidopsis thaliana [Nakano 2017]

Subunits:
- enzyme consists of complexes of several subunits with molecular weights between 10000 Da and 110000 Da, SDS-PAGE; Brassica napus, Brassica oleracea, Sinapis alba, Brassica carinata [Bellostas 2007]
- existence of different oligomeric states in different redox environments; Lepidium latifolium [Bhat 2019]
- the enzyme contains about 19% alpha-helix and 35% beta-sheets, the rest being conformationally aperiodic; Sinapis alba [Bhat 2019]
- x * 140000, SDS-PAGE; Sinapis alba [Braschi 2011]
- x * 30000, enzyme consists of at least 4 subunits, myrosinase F-IIB, SDS-PAGE; Sinapis sp. [Ohtsuru 1972]
- x * 40000, enzyme consists of at least 4 subunits, myrosinase F-IA, F-IB and F-IIA, SDS-PAGE; Sinapis sp. [Ohtsuru 1972]
- x * 57000, SDS-PAGE; Armoracia rusticana [Loebers 2014]
- x * 59700, calculated for mature protein, x * 65000, SDS-PAGE; Armoracia rusticana [Li 2007]
- x * 61000, SDS-PAGE; Raphanus sativus [Wade 2015a]
- x * 63000, about, SDS-PAGE; Sinapis alba, Moringa oleifera, Brassica oleracea var. italica, Raphanus sativus [Wade 2015b]
- x * 63000, glycosylated enzyme TGG2, SDS-PAGE, x * 62700, deglycosylated enzyme TGG2, SDS-PAGE; Arabidopsis thaliana [Zhou 2012]
- x * 64000, SDS-PAGE; Brassica napus [Haertel 2002]
- x * 65000; Capparis spinosa var. ovata [Bhat 2019]
- x * 65000, SDS-PAGE; Carica papaya [Nong 2010]
- x * 65000, SDS-PAGE. Immunoblot analysis reveals the major bands of myrosinase polypeptide classes (denoted as 65, 70, and 75 kDa) in wild type samples of seeds; Brassica napus [Ahuja 2011]
- x * 65000, isozyme CpTGG2; Carica papaya [Bhat 2019]
- x * 65000, myrosinase B, SDS-PAGE; Brassica napus [Falk 1995]
- x * 70000, SDS-PAGE. Immunoblot analysis reveals the major bands of myrosinase polypeptide classes (denoted as 65, 70, and 75 kDa) in wild type samples of seeds; Brassica napus [Ahuja 2011]
- x * 70000, isozyme CpTGG1; Carica papaya [Bhat 2019]
- x * 70000, myrosinase C, SDS-PAGE; Brassica napus [Falk 1995]
- x * 70000, recombinant TGG2, SDS-PAGE, x * 59500, about, TGG2 sequence calculation; Carica papaya [Wang 2009]
- x * 75000, SDS-PAGE. Immunoblot analysis reveals the major bands of myrosinase polypeptide classes (denoted as 65, 70, and 75 kDa) in wild type samples of seeds; Brassica napus [Ahuja 2011]
- x * 75000, glycosylated enzyme TGG1, SDS-PAGE, x * 61100, deglycosylated enzyme TGG1, SDS-PAGE; Arabidopsis thaliana [Zhou 2012]
- x * 75000, myrosinase A, SDS-PAGE; Brassica napus [Falk 1995]
- dimer (1 * 61000 + 1 * 62000, SDS-PAGE); Raphanus sativus [Shikita 1999]
- dimer (1 * 62000 + 1 * 65000, SDS-PAGE); Lepidium sativum [Durham 1989]
- dimer (2 * 53000, SDS-PAGE); Brevicoryne brassicae [Jones 2001]
- dimer (2 * 57000-58000, SDS-PAGE); Brevicoryne brassicae [Pontoppidan 2001]
- dimer (2 * 57000-60000); Brevicoryne brassicae [Bhat 2019]
- dimer (2 * 61000-62000); Raphanus sativus [Bhat 2019]
- dimer (2 * 62000); Arabidopsis thaliana [Bhat 2019]
- dimer (2 * 62000-65000); Lepidium sativum [Bhat 2019]
- dimer (2 * 63000); Arabidopsis thaliana [Bhat 2019]
- dimer (2 * 65000); Armoracia rusticana, Arabidopsis thaliana [Bhat 2019]
- dimer (2 * 65000, SDS-PAGE); Brassica napus [Loennerdal 1973]
- dimer (2 * 66000, SDS-PAGE); Sinapis alba [Bjoerkman 1972]
- dimer (2 * 70000); Lepidium latifolium [Bhat 2019]
- dimer (2 * 70000, about, SDS-PAGE); Lepidium latifolium [Bhat 2015]
- dimer (2 * 71700); Sinapis alba [Bhat 2019]
- dimer (2 * 75000); Brassica napus, Arabidopsis thaliana [Bhat 2019]
- dimer (2 * 75000, M75 myrosinase, SDS-PAGE); Brassica napus [Lenman 1990]
- dimer (2 * 75000, myrosinase I, SDS-PAGE); Brassica napus [James 1991]
- dimer (2 * 77000, SDS-PAGE); Brassica napus [Bones 1989]
- dimer (the enzyme protein folds into a (beta/alpha)8 barrel structure forming a glycosylated dimer stabilized by a Zn2+ ion); Sinapis alba [Martinez-Ballesta 2015]
- dimer or trimer (x * 62000); Brassica napus [Bhat 2019]
- dodecamer (12 * 45000-47000); Eutrema japonicum [Bhat 2019]
- dodecamer (12 * 45000-47000, SDS-PAGE); Eutrema japonicum [Ohtsuru 1979a]
- hexamer (6 * 75000, SDS-PAGE); Crambe hispanica subsp. abyssinica [Bernardi 2003]
- oligomer (x * 75000); Crambe hispanica subsp. abyssinica [Bhat 2019]
- trimer (3 * 50000-55000, SDS-PAGE); Brassica oleracea [Mahn 2014]
- trimer (3 * 62000, myrosinase II, SDS-PAGE); Brassica napus [James 1991]
- trimer (50000-55000); Brassica oleracea var. italica [Bhat 2019]

Molecular weight:
- 120000 Da; Brevicoryne brassicae, Raphanus sativus [Bhat 2019]
- 120000 Da (gel filtration); Raphanus sativus [Shikita 1999]
- 124000 Da (about); Arabidopsis thaliana [Bhat 2019]
- 124000 Da (myrosinase F-IIB, equilibrium sedimentation); Sinapis sp. [Ohtsuru 1972]
- 125000 Da (myrosinase F-IIB, gel filtration); Sinapis sp. [Ohtsuru 1972]
- 126000 Da; Arabidopsis thaliana [Bhat 2019]
- 126000 Da (gel filtration); Arabidopsis thaliana [Zhou 2012]
- 126000 Da (sucrose density gradient sedimentation); Brevicoryne brassicae [Pontoppidan 2001]
- 130000 Da; Lepidium sativum, Armoracia rusticana, Arabidopsis thaliana [Bhat 2019]
- 130000 Da (gel filtration); Lepidium sativum [Durham 1989]
- 133000-135000 Da (gel filtration, ultracentrifugation); Brassica napus [Loennerdal 1973]
- 135000 Da; Sinapis alba [Bhat 2019]
- 140000 Da (M75 myrosinase, gel filtration); Brassica napus [Lenman 1990]
- 140000 Da (x * 140000, SDS-PAGE); Sinapis alba [Braschi 2011]
- 140000-200000 Da (enzyme forms complexes of different molecular weight with several protein subunits); Brassica napus, Sinapis alba [Bellostas 2007]
- 150000 Da; Arabidopsis thaliana [Bhat 2019]
- 150000 Da (gel filtration); Arabidopsis thaliana [Zhou 2012]
- 150000 Da (myrosinase F-IB, gel filtration); Sinapis sp. [Ohtsuru 1972]
- 150000-151000 Da (gel filtration, equilibrium sedimentation); Sinapis alba [Bjoerkman 1972]
- 152000 Da (myrosinase F-IB, equilibrium sedimentation); Sinapis sp. [Ohtsuru 1972]
- 154000 Da (non-denaturing PAGE); Brassica napus [Bones 1989]
- 156000 Da; Brassica napus [Bhat 2019]
- 156000 Da (myrosinase I, gel filtration); Brassica napus [James 1991]
- 157000 Da; Brassica oleracea var. italica [Bhat 2019]
- 157000 Da (gel filtration); Brassica oleracea [Mahn 2014]
- 160000 Da; Lepidium latifolium [Bhat 2019]
- 160000 Da (gel filtration); Lepidium latifolium [Bhat 2015]
- 188000 Da; Brassica napus [Bhat 2019]
- 188000 Da (myrosinase II, gel filtration); Brassica napus [James 1991]
- 270000-350000 Da (enzyme forms complexes of different molecular weight with several protein subunits); Brassica oleracea [Bellostas 2007]
- 30000 Da (x * 30000, enzyme consists of at least 4 subunits, myrosinase F-IIB, SDS-PAGE); Sinapis sp. [Ohtsuru 1972]
- 40000 Da (x * 40000, enzyme consists of at least 4 subunits, myrosinase F-IA, F-IB and F-IIA, SDS-PAGE); Sinapis sp. [Ohtsuru 1972]
- 470000 Da; Crambe hispanica subsp. abyssinica [Bhat 2019]
- 470000 Da (gel filtration); Crambe hispanica subsp. abyssinica [Bernardi 2003]
- 500000-600000 Da (enzyme forms complexes of different molecular weight with several protein subunits); Brassica carinata [Bellostas 2007]
- 53000 Da (2 * 53000, SDS-PAGE); Brevicoryne brassicae [Jones 2001]
- 57000 Da (x * 57000, SDS-PAGE); Armoracia rusticana [Loebers 2014]
- 580000 Da; Eutrema japonicum [Bhat 2019]
- 580000 Da (gel filtration); Eutrema japonicum [Ohtsuru 1979a]
- 59500 Da (x * 70000, recombinant TGG2, SDS-PAGE, x * 59500, about, TGG2 sequence calculation); Carica papaya [Wang 2009]
- 59700 Da (x * 59700, calculated for mature protein, x * 65000, SDS-PAGE); Armoracia rusticana [Li 2007]
- 61000 Da (1 * 61000 + 1 * 62000, SDS-PAGE); Raphanus sativus [Shikita 1999]
- 61000 Da (gel filtration); Enterobacter cloacae [Tani 1974a]
- 61000 Da (x * 61000, SDS-PAGE); Raphanus sativus [Wade 2015a]
- 61100 Da (x * 75000, glycosylated enzyme TGG1, SDS-PAGE, x * 61100, deglycosylated enzyme TGG1, SDS-PAGE); Arabidopsis thaliana [Zhou 2012]
- 62000 Da (1 * 61000 + 1 * 62000, SDS-PAGE); Raphanus sativus [Shikita 1999]
- 62000 Da (1 * 62000 + 1 * 65000, SDS-PAGE); Lepidium sativum [Durham 1989]
- 62000 Da (3 * 62000, myrosinase II, SDS-PAGE); Brassica napus [James 1991]
- 62000 Da (gel filtration); Brassica rapa [El-Sayed 1994]
- 62700 Da (x * 63000, glycosylated enzyme TGG2, SDS-PAGE, x * 62700, deglycosylated enzyme TGG2, SDS-PAGE); Arabidopsis thaliana [Zhou 2012]
- 63000 Da (x * 63000, glycosylated enzyme TGG2, SDS-PAGE, x * 62700, deglycosylated enzyme TGG2, SDS-PAGE); Arabidopsis thaliana [Zhou 2012]
- 64000 Da (x * 64000, SDS-PAGE); Brassica napus [Haertel 2002]
- 65000 Da (1 * 62000 + 1 * 65000, SDS-PAGE); Lepidium sativum [Durham 1989]
- 65000 Da (2 * 65000, SDS-PAGE); Brassica napus [Loennerdal 1973]
- 65000 Da (x * 59700, calculated for mature protein, x * 65000, SDS-PAGE); Armoracia rusticana [Li 2007]
- 65000 Da (x * 65000, SDS-PAGE); Carica papaya [Nong 2010]
- 65000 Da (x * 65000, SDS-PAGE. Immunoblot analysis reveals the major bands of myrosinase polypeptide classes (denoted as 65, 70, and 75 kDa) in wild type samples of seeds); Brassica napus [Ahuja 2011]
- 65000 Da (x * 65000, myrosinase B, SDS-PAGE); Brassica napus [Falk 1995]
- 66000 Da (2 * 66000, SDS-PAGE); Sinapis alba [Bjoerkman 1972]
- 70000 Da (x * 70000, SDS-PAGE. Immunoblot analysis reveals the major bands of myrosinase polypeptide classes (denoted as 65, 70, and 75 kDa) in wild type samples of seeds); Brassica napus [Ahuja 2011]
- 70000 Da (x * 70000, myrosinase C, SDS-PAGE); Brassica napus [Falk 1995]
- 70000 Da (x * 70000, recombinant TGG2, SDS-PAGE, x * 59500, about, TGG2 sequence calculation); Carica papaya [Wang 2009]
- 75000 Da (2 * 75000, M75 myrosinase, SDS-PAGE); Brassica napus [Lenman 1990]
- 75000 Da (2 * 75000, myrosinase I, SDS-PAGE); Brassica napus [James 1991]
- 75000 Da (6 * 75000, SDS-PAGE); Crambe hispanica subsp. abyssinica [Bernardi 2003]
- 75000 Da (x * 75000, SDS-PAGE. Immunoblot analysis reveals the major bands of myrosinase polypeptide classes (denoted as 65, 70, and 75 kDa) in wild type samples of seeds); Brassica napus [Ahuja 2011]
- 75000 Da (x * 75000, glycosylated enzyme TGG1, SDS-PAGE, x * 61100, deglycosylated enzyme TGG1, SDS-PAGE); Arabidopsis thaliana [Zhou 2012]
- 75000 Da (x * 75000, myrosinase A, SDS-PAGE); Brassica napus [Falk 1995]
- 77000 Da (2 * 77000, SDS-PAGE); Brassica napus [Bones 1989]
- 97000 Da (gel filtration); Brevicoryne brassicae [Jones 2001]

pH optimum:
- 4; Brassica oleracea var. italica [Bhat 2019]
- 4 (isoenzyme SA); Sinapis alba [Bjoerkman 1973]
- 4.3 (isoenzyme RC); Brassica napus [Bjoerkman 1973]
- 4.4 (and a second isoenzyme with pH-optimum 8.0); Brassica napus [MacLeod 1986]
- 4.5-5.5 (isoenzyme SB); Sinapis alba [Bjoerkman 1973]
- 4.5-7.8 (hydrolysis of sinigrin, in citrate and phosphate buffer); Sinapis alba [Palmieri 1982]
- 5 (below); Brassica oleracea [Mahn 2014]
- 5 (isoenzyme RA and RB); Brassica napus [Bjoerkman 1973]
- 5-5.5 (rather sharp maximum between pH 5.0-5.5); Armoracia rusticana [Loebers 2014]
- 5-6; Brassica napus [Bhat 2019]
- 5-6 (myrosinase I and II); Brassica napus [James 1991]
- 5.2-5.5; Brassica napus [Bones 1989]
- 5.5; Brassica rapa, Brevicoryne brassicae, Arabidopsis thaliana, Lepidium sativum [El-Sayed 1994, Jones 2001, Zhou 2012, Bhat 2019]
- 5.5 (assay at); Brassica napus [Borgen 2010]
- 5.5 (hydrolysis of sinigrin); Lepidium sativum [Durham 1989]
- 5.5 (isoenzyme SC); Sinapis alba [Bjoerkman 1973]
- 5.5 (isozyme TGG5); Arabidopsis thaliana [Andersson 2009]
- 5.5 (narrow optimum); Arabidopsis thaliana [Nakano 2017]
- 5.5-10.5; Arabidopsis thaliana [Bhat 2019]
- 5.5-10.5 (isozymes TGG1 and TGG4); Arabidopsis thaliana [Andersson 2009]
- 5.5-6; Brassica napus [Bhat 2019]
- 5.7; Armoracia rusticana [Bhat 2019]
- 5.8; Sinapis alba [Bones 1996]
- 6; Arabidopsis thaliana, Lepidium latifolium [Zhou 2012, Bhat 2019, Bhat 2015]
- 6 (assay at); Raphanus sativus, Brassica oleracea, Sinapis alba, Moringa oleifera, Brassica oleracea var. italica [Wade 2015a, Wade 2015b]
- 6-6.5; Raphanus sativus [Bhat 2019]
- 6-6.5 (at 37°C); Raphanus sativus [Jwanny 1995]
- 6-7; Brassica napus [Haertel 2002]
- 6-7 (recombinant enzyme); Brassica napus [Chen 1999]
- 6.2; Aspergillus niger [Ohtsuru 1973a]
- 6.5; Lepidium sativum [Iori 1996]
- 6.5 (assay at); Eutrema halophilum, Arabidopsis thaliana, Raphanus sativus, Brassica oleracea var. gemmifera, Brassica oleracea [Pang 2009, Islam 2009, Lim 2015, Wang 2018, Wang 2015]
- 6.5 (at 37°C, hydrolysis of epi-progoitrin); Crambe hispanica subsp. abyssinica [Finiguerra 2001]
- 6.5 (hydrolysis of epiprogoitrin); Crambe hispanica subsp. abyssinica [Bernardi 2003]
- 6.5 (hydrolysis of p-nitrophenyl-beta-D-glucopyranoside); Lepidium sativum [Durham 1989]
- 6.5 (substrate epigoitrin); Crambe hispanica subsp. abyssinica [Bhat 2019]
- 6.5-7; Eutrema japonicum, Brassica oleracea [Ohtsuru 1979a, Ludikhuyze 2000]
- 6.5-7.7; Eutrema japonicum [Bhat 2019]
- 6.5-8.5; Carica papaya [Nong 2010]
- 6.8; Enterobacter cloacae [Tani 1974a]
- 7; Aspergillus sydowii [Ohtsuru 1969a]
- 7 (assay at); Brassica oleracea var. italica [Roman 2018]
- 7.4 (assay at); Bacteroides thetaiotaomicron [Dennis 2006]
- 7.5; Carica papaya [Wang 2009]
- 7.5 (assay at); Sinapis alba, Brassica nigra, Brassica juncea var. juncea [Okunade 2015]
- 7.5 (at 37°C, hydrolysis of sinigrin); Crambe hispanica subsp. abyssinica [Finiguerra 2001]
- 7.5 (isozyme CpTGG1); Carica papaya [Bhat 2019]
- 7.5 (substrate sinigrin); Crambe hispanica subsp. abyssinica [Bhat 2019]
- 8; Brassica oleracea [Yen 1993]
- 8 (and a second isoenzyme with pH-optimum 8.0); Brassica napus [MacLeod 1986]
- 8 (isozyme CpTGG2); Carica papaya [Bhat 2019]
- 8.5 (hydrolysis of progoitrin); Crambe hispanica subsp. abyssinica [Bernardi 2003]
- 8.5 (substrate progoitrin); Crambe hispanica subsp. abyssinica [Bhat 2019]

References:
[Bones 1989] Bones, A.; Slupphaug, G. Purification, characterization and partial amino acid sequencing of beta-thioglucosidase from Brassica napus (1989), J. Plant Physiol., 134, 722-729.
[Durham 1989] Durham, P.L.; Poulton, J.E. Effect of castanospermine and related polyhydroxyalkaloids on purified myrosinase from Lepidium sativum seedlings (1989), Plant Physiol., 90, 48-52.
[MacLeod 1986] MacLeod, A.J.; Rossiter, J.T. Isolation and examination of thioglucoside glucohydrolase from seeds of Brassica napus (1986), Phytochemistry, 25, 1047-1051.
[Palmieri 1982] Palmieri, S.; Leoni, O.; Iori, R. A steady-state kinetics study of myrosinase with direct ultraviolet spectrophotometric assay (1982), Anal. Biochem., 123, 320-324.
[Ohtsuru 1979a] Ohtsuru, M.; Kawatani, H. Studies on the myrosinase from Wasabia japonica: purification and some properties of Wasabi myrosinase (1979), Agric. Biol. Chem., 43, 2249-2255.
[Tani 1974a] Tani, N.; Ohtsuru, M.; Hata, T. Purification and general characteristics of bacterial myrosinase produced by Enterobacter cloacae (1974), Agric. Biol. Chem., 38, 1623-1630.
[Ohtsuru 1973a] Ohtsuru, M.; Hata, T. General characterization of the intracellular myrosinase from Aspergillus niger (1973), Agric. Biol. Chem., 37, 2543-2548.
[Bjoerkman 1973] Bjoerkman, R.; Loennerdal, B. Studies on myrosinases. III. Enzymatic properties of myrosinases from Sinapis alba and Brassica napus seeds (1973), Biochim. Biophys. Acta, 327, 121-131.
[Loennerdal 1973] Loennerdal, B.; Janson, J.C. Studies on myrosinases. II. Purification and characterization of a myrosinase from rapeseed (Brassica napus L.) (1973), Biochim. Biophys. Acta, 315, 421-429.
[Ohtsuru 1972] Ohtsuru, M.; Hata, T. Molecular properties of multiple forms of plant myrosinase (1972), Agric. Biol. Chem., 36, 2495-2503.
[Bjoerkman 1972] Bjoerkman, R.; Janson, J.C. Studies on myrosinases. I. Purification and characterization of a myrosinase from white mustard seed (Sinapis alba, L.) (1972), Biochim. Biophys. Acta, 276, 508-518.
[Ohtsuru 1969a] Ohtsuru, M.; Tsuruo, I.; Hata, T. Studies on fungous myrosinase. Part I. Production, purification and some characteristics (1969), Agric. Biol. Chem., 33, 1309-1314.
[James 1991] James, D.C.; Rossiter, J.T. Development and characteristics of myrosinase in Brassica napus during early seedling growth (1991), Physiol. Plant., 82, 163-170.
[Bones 1996] Bones, A.M.; Rossiter, J.T. The myrosinase-glucosinolate system, its organisation and biochemistry (1996), Physiol. Plant., 97, 194-208.
[Shikita 1999] Shikita, M.; Fahey, J.W.; Golden, R.R.; Holtzclaw, W.D.; Talalay, P. An unusual case of uncompetitive activation' by ascorbic acid: purification and kinetic properties of a myrosinase from Raphanus sativus seedlings (1999), Biochem. J., 341, 725-732.
[Jwanny 1995] Jwanny, E.W.; El-Sayed, S.T.; Rashad, M.M.; Mahmoud, A.E.; Abdallah, N.M. Myrosinase from roots of Raphanus sativus (1995), Phytochemistry, 39, 1301-1303.
[Falk 1995] Falk, A.; Ek, B.; Rask, L. Characterization of a new myrosinase in Brassica napus (1995), Plant Mol. Biol., 27, 863-874.
[Chen 1999] Chen, S.; Halkier, B.A. Functional expression and characterization of the myrosinase MYR1 from Brassica napus in Saccharomyces cerevisiae (1999), Protein Expr. Purif., 17, 414-420.
[Yen 1993] Yen, G.C.; Wei, Q.K. Myrosinase activity and total glucosinolate content of cruciferous vegetables, and some properties of cabbage myrosinase in Taiwan (1993), J. Sci. Food Agric., 61, 471-475.
[Iori 1996] Iori, R.; Rollin, P.; Streicher, H.; Thiem, J.; Palmieri, S. The myrosinase-glucosinolate interaction mechanism studied using some synthetic competitive inhibitors (1996), FEBS Lett., 385, 87-90.
[Lenman 1990] Lenman, M.; Roedin, J.; Josefsson, L.G.; Rask, L. Immunological characterization of rapeseed myrosinase (1990), Eur. J. Biochem., 194, 747-753.
[El-Sayed 1994] El-Sayed, S.T.; Jwanny, E.W. Glycosidases of turnip leaf tissues (1994), Appl. Biochem. Biotechnol., 49, 11-22.
[Pontoppidan 2001] Pontoppidan, B.; Ekbom, B.; Eriksson, S.; Meijer, J. Purification and characterization of myrosinase from the cabbage aphid (Brevicoryne brassicae), a brassica herbivore (2001), Eur. J. Biochem., 268, 1041-1048.
[Jones 2001] Jones, A.M.; Bridges, M.; Bones, A.M.; Cole, R.; Rossiter, J.T. Purification and characterisation of a non-plant myrosinase from the cabbage aphid Brevicoryne brassicae (L.) (2001), Insect Biochem. Mol. Biol., 31, 1-5.
[Finiguerra 2001] Finiguerra, M.G.; Iori, R.; Palmieri, S. Soluble and total myrosinase activity in defatted Crambe abyssinica meal (2001), J. Agric. Food Chem., 49, 840-845.
[Bernardi 2003] Bernardi, R.; Finiguerra, M.G.; Rossi, A.A.; Palmieri, S. Isolation and biochemical characterization of a basic myrosinase from ripe Crambe abyssinica seeds, highly specific for epi-progoitrin (2003), J. Agric. Food Chem., 51, 2737-2744.
[Ludikhuyze 2000] Ludikhuyze, L.; Rodrigo, L.; Hendrickx, M. The activity of myrosinase from broccoli (Brassica oleracea L. cv. Italica): influence of intrinsic and extrinsic factors (2000), J. Food Prot., 63, 400-403.
[Haertel 2002] Haertel, F.V.; Brandt, A. Characterization of a Brassica napus myrosinase expressed and secreted by Pichia pastoris (2002), Protein Expr. Purif., 24, 221-226.
[Bellostas 2007] Bellostas, N.; Petersen, I.L.; Sorensen, J.C.; Sorensen, H. A fast and gentle method for the isolation of myrosinase complexes from Brassicaceous seeds (2007), J. Biochem. Biophys. Methods, 70, 918-925.
[Barth 2006] Barth, C.; Jander, G. Arabidopsis myrosinases TGG1 and TGG2 have redundant function in glucosinolate breakdown and insect defense (2006), Plant J., 46, 549-562.
[Li 2007] Li, X.; Wen, Z.; Bohnert, H.J.; Schuler, M.A.; Kushad, M.M. Myrosinase in horseradish (Armoracia rusticana) root: Isolation of a full-length cDNA and its heterologous expression in Spodoptera frugiperda insect cells (2007), Plant Sci., 172, 1095-1102.
[Cetinbas 2006] Cetinbas, N.; Macauley, M.S.; Stubbs, K.A.; Drapala, R.; Vocadlo, D.J. Identification of Asp174 and Asp175 as the Key Catalytic Residues of Human O-GlcNAcase by Functional Analysis of Site-Directed Mutants (2006), Biochemistry, 45, 3835-3844.
[Dennis 2006] Dennis, R.J.; Taylor, E.J.; Macauley, M.S.; Stubbs, K.A.; Turkenburg, J.P.; Hart, S.J.; Black, G.N.; Vocadlo, D.J.; Davies, G.J. Structure and mechanism of a bacterial beta -glucosaminidase having O-GlcNAcase activity (2006), Nat. Struct. Mol. Biol., 13, 365-371.
[Borgen 2010] Borgen, B.H.; Thangstad, O.P.; Ahuja, I.; Rossiter, J.T.; Bones, A.M. Removing the mustard oil bomb from seeds: transgenic ablation of myrosin cells in oilseed rape (Brassica napus) produces MINELESS seeds (2010), J. Exp. Bot., 61, 1683-1697.
[Pang 2009] Pang, Q.; Chen, S.; Li, L.; Yan, X. Characterization of glucosinolate--myrosinase system in developing salt cress Thellungiella halophila (2009), Physiol. Plant., 136, 1-9.
[Andersson 2009] Andersson, D.; Chakrabarty, R.; Bejai, S.; Zhang, J.; Rask, L.; Meijer, J. Myrosinases from root and leaves of Arabidopsis thaliana have different catalytic properties (2009), Phytochemistry, 70, 1345-1354.
[Islam 2009] Islam, M.M.; Tani, C.; Watanabe-Sugimoto, M.; Uraji, M.; Jahan, M.S.; Masuda, C.; Nakamura, Y.; Mori, I.C.; Murata, Y. Myrosinases, TGG1 and TGG2, redundantly function in ABA and MeJA signaling in Arabidopsis guard cells (2009), Plant Cell Physiol., 50, 1171-1175.
[Wang 2009] Wang, M.; Li, D.; Sun, X.; Zhu, Y.; Nong, H.; Zhang, J. Characterization of a root-specific ?-thioglucoside glucohydrolase gene in Carica papaya and its recombinant protein expressed in Pichia pastoris (2009), Plant Sci., 177, 716-723.
[Ahuja 2011] Ahuja, I.; Borgen, B.H.; Hansen, M.; Honne, B.I.; Mueller, C.; Rohloff, J.; Rossiter, J.T.; Bones, A.M. Oilseed rape seeds with ablated defence cells of the glucosinolate-myrosinase system. Production and characteristics of double haploid MINELESS plants of Brassica napus L. (2011), J. Exp. Bot., 62, 4975-4993.
[Nong 2010] Nong, H.; Zhang, J.M.; Li, D.Q.; Wang, M.; Sun, X.P.; Zhu, Y.J.; Meijer, J.; Wang, Q.H. Characterization of a novel beta-thioglucosidase CpTGG1 in Carica papaya and its substrate-dependent and ascorbic acid-independent O-beta-glucosidase activity (2010), J. Integr. Plant Biol., 52, 879-890.
[Braschi 2011] Braschi, I.; Leoni, O.; Cinti, S.; Palmieri, S.; Gessa, C. Activity of myrosinase from Sinapis alba seeds immobilized into Ca-polygalacturonate as a simplified model of soil-root interface mucigel (2011), Plant Soil, 339, 209-218.
[Mahn 2014] Mahn, A.; Angulo, A.; Cabanas, F. Purification and characterization of broccoli (Brassica oleracea var. italica) myrosinase (beta-thioglucosidase glucohydrolase) (2014), J. Agric. Food Chem., 62, 11666-11671.
[Wade 2015a] Wade, K.L.; Ito, Y.; Ramarathnam, A.; Holtzclaw, W.D.; Fahey, J.W. Purification of active myrosinase from plants by aqueous two-phase counter-current chromatography (2015), Phytochem. Anal., 26, 47-53.
[Loebers 2014] Loebers, A.; Mueller-Uri, F.; Kreis, W. A young root-specific gene (ArMY2) from horseradish encoding a MYR II myrosinase with kinetic preference for the root-specific glucosinolate gluconasturtiin (2014), Phytochemistry, 99, 26-35.
[Zhou 2012] Zhou, C.; Tokuhisa, J.G.; Bevan, D.R.; Esen, A. Properties of beta-thioglucoside hydrolases (TGG1 and TGG2) from leaves of Arabidopsis thaliana (2012), Plant Sci., 191-192, 82-92.
[Lim 2015] Lim, S.; Lee, E.; Kim, J. Decreased sulforaphene concentration and reduced myrosinase activity of radish (Raphanus sativus L.) root during cold storage (2015), Postharvest Biol. Technol., 100, 219-225.
[Bhat 2019] Bhat, R.; Vyas, D. Myrosinase insights on structural, catalytic, regulatory, and environmental interactions (2019), Crit. Rev. Biotechnol., 39, 508-523 .
[Okunade 2015] Okunade, O.A.; Ghawi, S.K.; Methven, L.; Niranjan, K. Thermal and pressure stability of myrosinase enzymes from black mustard (Brassica nigra L. W.D.J. Koch. var. nigra), brown mustard (Brassica juncea L. Czern. var. juncea) and yellow mustard (Sinapsis alba L. subsp. maire) seeds (2015), Food Chem., 187, 485-490 .
[Wang 2018] Wang, J.; Barba, F.J.; Soerensen, J.C.; Frandsen, H.B.; S?rensen, S.; Olsen, K.; Orlien, V. High pressure effects on myrosinase activity and glucosinolate preservation in seedlings of Brussels sprouts (2018), Food Chem., 245, 1212-1217 .
[Roman 2018] Roman, J.; Castillo, A.; Cottet, L.; Mahn, A. Kinetic and structural study of broccoli myrosinase and its interaction with different glucosinolates (2018), Food Chem., 254, 87-94 .
[Wang 2015] Wang, Z.; Yang, R.; Guo, L.; Fang, M.; Zhou, Y.; Gu, Z. Effects of abscisic acid on glucosinolate content, isothiocyanate formation and myrosinase activity in cabbage sprouts (2015), Int. J. Food Sci. Technol., 50, 1839-1846 .
[Bhat 2015] Bhat, R.; Kaur, T.; Khajuria, M.; Vyas, R.; Vyas, D. Purification and characterization of a novel redox-regulated isoform of myrosinase (beta-thioglucoside glucohydrolase) from Lepidium latifolium L. (2015), J. Agric. Food Chem., 63, 10218-10226 .
[Wade 2015b] Wade, K.; Ito, Y.; Ramarathnam, A.; Holtzclaw, W.; Faheya, J. Purification of active myrosinase from plants by aqueous two-phase counter-current chromatography (2015), Phytochem. Anal., 26, 47-53 .
[Martinez-Ballesta 2015] Martinez-Ballesta, M.; Carvajal, M. Myrosinase in Brassicaceae the most important issue for glucosinolate turnover and food quality (2015), Phytochem. Rev., 14, 1045-1051 .
[Zhao 2015] Zhao, Y.; Wang, J.; Liu, Y.; Miao, H.; Cai, C.; Shao, Z.; Guo, R.; Sun, B.; Jia, C.; Zhang, L.; Gigolashvili, T.; Wang, Q. Classic myrosinase-dependent degradation of indole glucosinolate attenuates fumonisin B1-induced programmed cell death in Arabidopsis (2015), Plant J., 81, 920-933 .
[Nakano 2017] Nakano, R.T.; Pislewska-Bednarek, M.; Yamada, K.; Edger, P.P.; Miyahara, M.; Kondo, M.; Boettcher, C.; Mori, M.; Nishimura, M.; Schulze-Lefert, P.; Hara-Nishimura, I.; Bednarek, P. PYK10 myrosinase reveals a functional coordination between endoplasmic reticulum bodies and glucosinolates in Arabidopsis thaliana (2017), Plant J., 89, 204-220 .
[Ahuja 2016] Ahuja, I.; de Vos, R.C.; Rohloff, J.; Stoopen, G.M.; Halle, K.K.; Ahmad, S.J.; Hoang, L.; Hall, R.D.; Bones, A.M. Arabidopsis myrosinases link the glucosinolate-myrosinase system and the cuticle (2016), Sci. Rep., 6, 38990 .